D-galactonate degradation in Salmonella enteritidis PT4 (strain P125109)

Class: Carbohydrate acid metabolism

Sub-pathway: D-glyceraldehyde 3-phosphate and pyruvate from D-galactonate
Step 1 of 3: D-galactonate dehydratase, gene dgoD (SEN3644), UniProt B5QUN9, EC 4.2.1.6
  D-galactonate = 2-dehydro-3-deoxy-D-galactonate + H2O [RHEA:18649]
  Cofactors: Mg(2+)
  Evidence for the pathway: by sequence model
